Relations of Homo sapiens taurine zwitterion in HumanCyc, through Pathway Commons
Pathway Commons derived these pairs by rule from the database's reactions. Any PMIDs belong to those reactions, and may not test the pair.

taurine zwitterion is produced from L-cysteate(1-).
taurine zwitterion is used to produce coenzyme A(4-) [PMID 2037576, 8034703, 10884298, 11980911, 12543708, 12663868 and 1 more]; hydrogen donor; taurochenodeoxycholate; taurocholate [PMID 2037576, 8034703, 10884298, 11980911, 12543708, 12663868 and 1 more].
taurine zwitterion reacts with acceptor; chenodeoxycholoyl-CoA(4-) [PMID 2037576, 8034703, 10884298, 11980911, 12543708, 12663868 and 1 more]; choloyl-CoA(4-) [PMID 2037576, 8034703, 10884298, 11980911, 12543708, 12663868 and 1 more].